# Berythromycin (USAN/INN)
KEGG drug D03098
Also called: Erythromycin B

Properties
- Formula: C37H67NO12
- Exact mass: 717.4663
- Mol weight: 717.93

Efficacy
- Amebicide, Antibacterial, Protein biosynthesis inhibitor

Targets
- 50S ribosomal subunit

Metabolism
- Enzyme: CYP3A

Interactions
- CYP inhibition: CYP3A
- Transporter inhibition: ABCB1
- Biosynthesis
- map00522  Biosynthesis of 12-, 14- and 16-membered macrolides

Class
- Antibacterial
- DG01551  Macrolide antibiotic
- DG01874  14-membered ring macrolide antibiotic
- Metabolizing enzyme substrate
- DG01633  CYP3A/CYP3A4 substrate
- Metabolizing enzyme inhibitor
- DG02852  CYP3A/CYP3A4 inhibitor
- Transporter inhibitor
- DG01622  ABCB1 inhibitor

Classification
- Anatomical Therapeutic Chemical (ATC) classification > D DERMATOLOGICALS > D10 ANTI-ACNE PREPARATIONS > D10A ANTI-ACNE PREPARATIONS FOR TOPICAL USE > D10AF Antiinfectives for treatment of acne > D10AF02 Erythromycin
- Anatomical Therapeutic Chemical (ATC) classification > J ANTIINFECTIVES FOR SYSTEMIC USE > J01 ANTIBACTERIALS FOR SYSTEMIC USE > J01F MACROLIDES, LINCOSAMIDES AND STREPTOGRAMINS > J01FA Macrolides > J01FA01 Erythromycin
- Anatomical Therapeutic Chemical (ATC) classification > S SENSORY ORGANS > S01 OPHTHALMOLOGICALS > S01A ANTIINFECTIVES > S01AA Antibiotics > S01AA17 Erythromycin
- Drug groups > Antibacterial > DG01551  Macrolide antibiotic > DG01874  14-membered ring macrolide antibiotic > DG00436  Erythromycin
- Drug groups > Metabolizing enzyme substrate > DG01633  CYP3A/CYP3A4 substrate > DG00436  Erythromycin
- Drug groups > Metabolizing enzyme inhibitor > DG02852  CYP3A/CYP3A4 inhibitor > DG00436  Erythromycin
- Drug groups > Transporter inhibitor > DG01622  ABCB1 inhibitor > DG00436  Erythromycin
- Antimicrobials > Antibacterials > Protein biosynthesis inhibitor > Macrolide
- Drug metabolizing enzymes and transporters [br08309.html] > Drug metabolizing enzymes
- Drug metabolizing enzymes and transporters [br08309.html] > Drug transporters

Comment
- Same as: C06653
- ATC code: D10AF02 J01FA01 S01AA17
- Chemical structure group: DG00436
- Product (DG00436): D00140<JP/US> D01361<JP/US> D02009<JP/US> D02184<JP>

Cross-references
- CAS: 527-75-3
- PubChem: 17397253
- ChEBI: 28196
- PDB-CCD: ERB[PDBj]
- LigandBox: D03098
- J-GLOBAL: J69H
